Category: receptor
Organism: Homo sapiens
Source: SignaLink_function, functional category of intercellular communication

Members (122):
AATK, ACVR1, ACVR1B, ACVR1C, ACVR2B, ACVRL1, ALK, AMHR2, AXL, BMPR1A, BMPR1B, BMPR2, CNTFR, CRLF1, CRLF2, CSF2RA, CSF3R, DDR1, DDR2, EGFR, EPHA1, EPHA2, EPHA3, EPHA4, EPHA5, EPHA6, EPHA7, EPHA8, EPHB1, EPHB2, EPHB3, EPHB4, EPOR, ERBB2, ERBB3, ERBB4, ESR1, FGF9, FGFR2, FGFR3, FLT1, FLT3, FLT4, FZD1, FZD3, FZD4, FZD5, FZD7, FZD8, FZD9
GAS1, GHR, IFNAR1, IFNAR2, IFNGR1, IFNGR2, IFNLR1, IGF1R, IGF2R, IL10RA, IL10RB, IL11RA, IL12RB1, IL13RA1, IL13RA2, IL15RA, IL1R1, IL20RA, IL20RB, IL21R, IL22RA1, IL22RA2, IL23R, IL27RA, IL2RG, IL31RA, IL3RA, IL4R, IL5RA, IL6R, IL6ST, IL7R, IL9R, KDR, KIT, LEPR, LIFR, LMTK2, LRP2, LRP6, LTK, MERTK, MET, MPL, MST1R, MUSK, NOTCH1, NOTCH2, NOTCH3, NOTCH4
NR3C1, NTRK1, NTRK2, NTRK3, OSMR, PDGFRA, PGR, PRKCA, PRLR, PTCH1, PTCH2, PTPRZ1, RET, ROR1, ROR2, ROS1, RYK, TEK, TGFBR1, TGFBR2, TIE1, TYRO3